Reaction: a proteinogenic amino acid (MNXM1075) + L-proline (MNXM114) = Dipeptide (Xaa-Pro) (MNXM731670) + H2O (WATER)
Not balanced or not checked.
Compounds:
- a proteinogenic amino acid (MNXM1075; metacycM:Amino-Acids-20), C2H4NO2*, charge 0, SMILES [*][C@H]([NH3+])C(=O)[O-]
- L-proline (MNXM114; chebi:60039), C5H9NO2, charge 0, SMILES O=C([O-])[C@@H]1CCC[NH2+]1
- Dipeptide (Xaa-Pro) (MNXM731670; chebi:4635), C7H11N2O3*, charge 0, SMILES [*][C@H](N)C(=O)N1CCC[C@H]1C(=O)O
- H2O (WATER; mnx:WATER), H2O, charge 0, SMILES [H]O[H]

The same reaction in each source database:
- MetaCyc: a dipeptide with a C-terminal L-proline + H2O => a proteinogenic amino acid + L-proline
- ModelSEED: H2O + Dipeptides-With-Proline-Carboxy = L-Proline + Amino-Acids-20

Names: prolidase; 3.4.13.9-RXN.c; X-Pro dipeptidase; Xaa-Pro dipeptidase; gamma-peptidase; imidodipeptidase; peptidase D; proline dipeptidase
EC numbers: 3.4.13.9 (Xaa-Pro dipeptidase)
Source identifiers: MetaCyc 3.4.13.9-RXN, ModelSEED rxn18049
MetaNetX MNXR115443
